tRNA pseudouridine31 synthase
KEGG ortholog K15453
Symbol: PUS6
EC: 5.4.99.42

[Genes in model organisms]
  Saccharomyces cerevisiae (budding yeast): PUS6
